Organism: Escherichia coli K-12
Cofactors: cu +, FAD, Magnesium
EC: 1.6.99.3

Function:
Involved in oxidation-reduction process. Transfer of electrons from NADH to the respiratory chain. The immediate electron acceptor for the enzyme is believed to be ubiquinone. Does not couple the redox reaction to proton translocation.

Reactions catalysed:
Copper + NADH => NAD + cu +

Enzyme or complex: NADH:quinone oxidoreductase II (NADH dehydrogenase, ndh, UniProt P00393)